BKCA alpha-Cav2.2 channel complex
Rattus norvegicus, CORUM

BKCa-Cav complexes reconstitute a functional "Ca(2+) nanodomain" where Ca(2+) influx through the Cav channel activates BKCa in the physiological voltage range with submillisecond kinetics.

Functions: cation transmembrane transporter activity; cation transport; ion channel activity; response to stimulus; plasma membrane
Cell line: central nervous system
Purification: affinity chromatography technologies; coimmunoprecipitation
Reference: PMID 17068255

Subunits (2):
- Cacna1b (calcium voltage-gated channel subunit alpha1 B): Voltage-dependent N-type calcium channel subunit alpha-1B
- Kcnma1 (potassium calcium-activated channel subfamily M alpha 1): Calcium-activated potassium channel subunit alpha-1
